EC 3.1.1.14: chlorophyllase (BRENDA) (part 2 of 5)
Reaction: Chlorophyll + H2O = phytol + chlorophyllide

Janave, M.T.; Sharma, A. Partial purification of chlorophyll degrading enzymes from Cavendish banana (Musa Cavendishii) (2004), Indian J. Biochem. Biophys., 41, 154-161.
Organisms: Musa cavendishii
Names used: chlorophyllase
Organism: Cavendish banana

Karboune, S.; Neufeld, R.; Kermasha, S. Immobilization and biocatalysis of chlorophyllase in selected organic solvent systems (2005), J. Biotechnol., 120, 273-283.
Organisms: Phaeodactylum tricornutum
Protein: Bacillariphyceae
Substrates and products: chlorophyll + H2O => chlorophyllide + phytol; pheophytin + H2O -> pheophorbide + ?
Inhibitors (-): Eupergit C (immobilization support); Eupergit C/EDA (immobilization support); refined bleached deodorized canola oil (20%)
KM: 0.0123 mM for Chlorophyll (free enzyme in 20 mM sodium phosphate buffer pH 8); 0.0186 mM for Chlorophyll (free enzyme in PBS-hexane mixture (60/40, v/v) containing 75 mM Span85); 0.0189 mM for Chlorophyll (immobilized enzyme in PBS-hexane mixture (60/40, v/v) containing 75 mM Span85); 0.0225 mM for Chlorophyll (immobilized enzyme in 20 mM sodium phosphate buffer pH 8); 0.0245 mM for Chlorophyll (free enzyme in PBS-hexane mixture (70/30, v/v)); 0.0246 mM for Chlorophyll (immobilized enzyme in PBS-hexane mixture (70/30, v/v))
pH optimum: 8 (activity and stability decrease significantly above or below pH 8.0)
pH stability: 8 (stability decreases significantly above or below pH 8.0)
Application: agriculture (removal of green pigments from canola oil)
Names used: chlorophyll chlorophyllido-hydrolase

Yang, C.M.; Wang, M.C.; Lu, Y.F.; Chang, I.F.; Chou, C.H. Humic substances affect the activity of chlorophyllase (2004), J. Chem. Ecol., 30, 1057-1065.
Organisms: Pachira macrocarpa
Protein: pachira chestnut
Activators (+): fulvic acid (0.125-0.5 mg/ml); humic acid (0.125-0.5 mg/ml); humin (0.125-0.5 mg/ml)
Source tissue: leaf (acetone powder)
Post-translational modification: no modification
Purification: cold acetone extraction and column chromatography
Names used: chlorophyll-chlorophyllide hydrolase; chlorophyllase

Kariola, T.; Brader, G.; Li, J.; Palva, E.T. Chlorophyllase 1, a damage control enzyme, affects the balance between defense pathways in plants (2005), Plant Cell, 17, 282-294.
Organisms: Arabidopsis thaliana
Protein: CLH1 (O22527)
Names used: Chase 1; chlorophyll-chlorophyllido hydrolase; chlorophyllase; Chlorophyllase-1

Tang, L.; Okazawa, A.; Itoh, Y.; Fukusaki, E.i.; Kobayashi, A. Expression of chlorophyllase is not induced during autumnal yellowing in Ginkgo biloba (2004), Z. Naturforsch. C, 59, 415-420.
Organisms: Ginkgo biloba
Protein: CLH (Q7Y0K5)
Substrates and products: chlorophyll + H2O -> phytol + chlorophyllide
Inhibitors (-): the expression level and the activity of Chlase decrease significantly with the progress of the leaf-yellowing
Source tissue: leaf
Post-translational modification: no modification
Molecular weight: 37110 Da (calculated from amino acid sequence); 38000 Da (SDS-PAGE and gel filtration); 38000 Da (SDS/PAGE and gel-filtration chromatography)
Cloning: expressed in Escherichia coli; expressed in Escherichia coli strain BL21(DE3)
Names used: Chlase; chlorophyllase

Okazawa, A.; Tango, L.; Itoh, Y.; Fukusaki, E.; Kobayashi, A. Characterization and subcellular localization of chlorophyllase from Ginkgo biloba (2006), Z. Naturforsch. C, 61, 111-117.
Organisms: Ginkgo biloba
Protein: CLH (Q7Y0K5)
Substrates and products: bacteriochlorophyll + H2o -> bacteriochlorophyllide + phytol; chlorophyll a + H2O -> chlorophyllide a + phytol; chlorophyll b + H2O -> chlorophyllide b + phytol; pheophytin a + H2O -> pheophorbide a + phytol; pheophytin b + H2O -> ? + phytol
KM: 0.0055 mM for pheophytin b; 0.011 mM for chlorophyll b; 0.0113 mM for chlorophyll a; 0.0123 mM for pheophytin a; 0.0334 mM for bacteriochlorophyll
Localisation: chloroplast (thylakoid membrane)
Source tissue: leaf
Post-translational modification: no modification
pH optimum: 7.5
Temperature optimum: 40 °C
Temperature range: 30-50 °C
Cloning: expressed in Escherichia coli
Names used: Chlase; chlorophyll-chlorophyllide hydrolase; chlorophyllase

Arkus, K.A.; Jez, J.M. Development of a high-throughput purification method and a continuous assay system for chlorophyllase (2006), Anal. Biochem., 353, 93-98.
Organisms: Triticum aestivum
Natural substrates and products: chlorophyll + H2O -> phytol + chlorophyllide (chlorophyllase catalyzes the initial hydrolysis of the phytol moiety from the pigment in the degradation of chlorophyll, overview); since chlorophyll degradation is a defining feature of plant senescence, compounds inhibiting chlorophyllase activity may delay senescence, thereby improving shelf life and appearance of plant products
Substrates and products: 4-nitrophenyl butyrate + H2O -> 4-nitrophenol + butyrate; 4-nitrophenyl decanoate + H2O -> 4-nitrophenol + decanoate; chlorophyll + H2O -> phytol + chlorophyllide
Inhibitors (-): 4-hydroxymercuribenzoate; Cu2+; diisopropyl fluorophosphate; Fe2+; Fe3+; Hg2+; iodoacetamide; Mg2+; inhibitory effects on recombinant enzymes purified by microtiter plate method and by affinity chromatography, respectively, overview, no inhibition by iodoacetic acid, iodoacetamide, 2-mercaptoethanol, and DTT; N-ethylmaleimide; phenylmethanesulfonyl fluoride; Zn2+
KM: steady state kinetics, the recombinant immobilized fusion protein displays kinetic parameters similar to those of recombinant enzyme purified by affnity chromatography, overview; 0.05 mM for 4-nitrophenyl decanoate (pH 8.0, 25°C, recombinant enzyme purified by affinity chromatography); 0.069 mM for 4-nitrophenyl decanoate (pH 8.0, 25°C, recombinant enzyme purified by microtiter plate method)
kcat: 8.05 s-1 for 4-nitrophenyl decanoate (pH 8.0, 25°C, recombinant enzyme purified by affinity chromatography); 9.43 s-1 for 4-nitrophenyl decanoate (pH 8.0, 25°C, recombinant enzyme purified by microtiter plate method)
Specific activity: development of a continuous assay system, replacing chlorophyll with p-nitrophenyl-ester substrates eliminates the extraction step and allows for continuous measurement of chlorophyllase activity in the multiwell plate format, overview
pH optimum: 7 (assay at, substrate chlorophyll); 8 (assay at, substrate 4-nitrophenyl esters)
Temperature optimum: 25 °C (assay at)
Cloning: expression as His6-tagged enzyme in Escherichia coli strain BL21(DE3)
Purification: recombinant His6-tagged enzyme from Escherichia coli strain BL21(DE3) by nickel affinity chromatography, or by using a microtiter plate purification method with immobilization of the enzyme, overview

Arriagada-Strodthoff, P.; Karboune, S.; Neufeld, R.J.; Kermasha, S. Optimization of chlorophyllase-catalyzed hydrolysis of chlorophyll in monophasic organic solvent media (2007), Appl. Biochem. Biotechnol., 142, 263-275.
Organisms: Phaeodactylum tricornutum
Natural substrates and products: chlorophyll + H2O -> phytol + chlorophyllide (the first enzyme in the chlorophyll degradation pathway in vivo catalyzes the hydrolysis of chlorophylls and pheophytins into their hydrophilic chromophore moieties chlorophyllides and pheophorbides, respectively)
Substrates and products: chlorophyll + H2O -> phytol + chlorophyllide
Specific activity: 322 µmol/min/mg (optimization of chlorophyllase-catalyzed hydrolysis of chlorophyll in monophasic organic solvent media, the catalytic efficiency of chlorophyllase in the undiluted organic solvent mixture is lower than that in the aqueous medium, overview)
Localisation: chloroplast membrane
Post-translational modification: glycoprotein
Variants: optimization of chlorophyllase-catalyzed hydrolysis of chlorophyll in monophasic organic solvent media, best in a mixture of hexane/2-octanone of 98.3:1.7 v/v, overview
pH optimum: 8 (assay at)
Temperature optimum: 35 °C
Temperature range: 25-45 °C
Thermal stability: 35-50 °C (enzyme half-life in the neat organic solvent compared to that in the aqueous medium in the first environment at temperature ranging from 35 to 50°C is increased by 5.0 to 15.0 times, overview)
Names used: chlorophyll-chlorophyllido-hydrolase; the enzyme belongs to the alpha/beta-hydrolase fold family of enzymes

Kumar, N.; Gupta, S.; Tripathi, A.N. Gender-specific responses of Piper betle L. to low temperature stress: changes in chlorophyllase activity (2006), Biol. Plant., 50, 705-708.
Organisms: Piper betle
Protein: female and male landraces
Natural substrates and products: chlorophyll + H2O -> phytol + chlorophyllide (no gender-specific changes in chlorophyllase activity is response to low temperature stress, however, male plants show higher chlorophyll a/b ratio than female plants, overview)
Substrates and products: chlorophyll a + H2O -> phytol + chlorophyllide a
Localisation: chloroplast
Source tissue: leaf (the chlorophyll content is higher in female plants compared to male plants, male plants always show higher activities of Chlase); developmental, annual, and gender activity differences, overview, Chlase activity is low in october and increases with the onset of winter, the highest Chlase activity is observed in december, more pronounced in male plants, overview
pH optimum: 7 (assay at)
Temperature optimum: 40 °C (assay at)
Names used: Chlase

Yi, Y.; Kermasha, S.; Neufeld, R. Characterization of sol-gel entrapped chlorophyllase (2006), Biotechnol. Bioeng., 95, 840-849.
Organisms: Phaeodactylum tricornutum
Natural substrates and products: chlorophyll + H2O -> phytol + chlorophyllide
Substrates and products: chlorophyll + H2O -> phytol + chlorophyllide (chlorophyll from Spinacia oleracea)
Activators (+): acetone (the activity of entrapped chlorophyllase increased with increasing acetone concentration from 6.5 to 20%, however, further increase of acetone leads to a decrease in chlorophyllase activity. Free chlorophyllase reaches its highest activity at acetone concentration of 10% in a medium consisting of water, acetone, and canola oil, overview)
Inhibitors (-): canola oil (presence of 10%, 20%, and 30% of canola oil decreased the activity of entrapped chlorophyllase by 60%, 75%, and 80%, respectively)
KM: steady-state and non-steady-state kinetics of free enzyme and of enzyme trapped in a sol-gel medium, overview
Specific activity: comparison of the catalytic performance of purified free enzyme and purified enzyme trapped in a sol-gel medium, overview
Localisation: chloroplast membrane
Variants: entrapping of the enzyme in tetramethoxysilane-based sol-gel in the presence of lipid, acetone is used to introduce the substrate-chlorophyll into aqueous reaction medium in solubilized form, the entrapped chlorophyllase is less sensitive toward the denaturing effect of acetone in the bulk phase than the free enzyme, sol-gel at wet-stage, diffusion coefficient and partition coefficient of chlorophyll in sol-gel, overview
pH optimum: 8 (assay at)
Temperature optimum: 30 °C (free enzyme and of enzyme trapped in a sol-gel medium)
Temperature range: 20-50 °C

Schenk, N.; Schelbert, S.; Kanwischer, M.; Goldschmidt, E.E.; Doermann, P.; Hoertensteiner, S. The chlorophyllases AtCLH1 and AtCLH2 are not essential for senescence-related chlorophyll breakdown in Arabidopsis thaliana (2007), FEBS Lett., 581, 5517-5525.
Organisms: Arabidopsis thaliana
Protein: CLH1 (O22527), CLH2 (Q9M7I7) (CLH1 (O22527): isozyme AtCLH1; isozyme AtCLH1; CLH2 (Q9M7I7): isozyme AtCLH2; isozyme AtCLH2)
Natural substrates and products: chlorophyll + H2O -> phytol + chlorophyllide (isozyme AtCLH1 is not essential for chlorophyll breakdown during plant senescence, overview); chlorophyll + H2O -> phytol + chlorophyllide (isozyme AtCLH2 is not essential for chlorophyll breakdown during plant senescence, overview)
Substrates and products: chlorophyll + H2O -> phytol + chlorophyllide (removal of the lipophilic phytol moiety of chlorophyll)
Localisation: cytoplasmic vesicle (cytoplasmic); no localization in chloroplasts of isozyme AtCLH1; no localization in chloroplasts of isozyme AtCLH2
Source tissue: leaf (green, isozyme AtCLH1 expression analysis); leaf (green, isozyme AtCLH2 expression analysis)
Variants: construction of T-DNA insertion clh1 and clh2 single and double knockout lines, which are still able to degrade chlorophyll during senescence, phenotypes, overview
pH optimum: 8 (assay at)
Temperature optimum: 25 °C (assay at)
Cloning: gene chl1, DNA and amino acid sequence determination and anaylsis, transient expression of isozyme AtCLH1 as GFP-tagged protein, e.g. in senescent mesophyll protoplasts, expression analysis; gene chl2, DNA and amino acid sequence determination and anaylsis, transient expression of isozyme AtCLH2 as GFP-tagged protein, e.g. in senescent mesophyll protoplasts, expression analysis
Names used: AtCLH1; AtCLH2

Liao, Y.; An, K.; Zhou, X.; Chen, W.; Kuai, B. AtCLH2, a typical but possibly distinctive chlorophyllase gene in Arabidopsis (2007), J. Integr. Plant Biol., 49, 531-539.
Organisms: Arabidopsis thaliana
Protein: CLH2 (Q9M7I7) (isozyme AtCLH2; ecotype Columbia, isozyme AtCLH2)
Natural substrates and products: chlorophyll + H2O -> phytol + chlorophyllide (the enzyme is involved in the first step of chlorophyll degradation, molecular regulation of in vivo activities, AtCLH2 might play a distinctive role in chlorophyll catabolism in vivo, overview)
Substrates and products: chlorophyll + H2O -> phytol + chlorophyllide
Activators (+): acetone (activates at lower concentration, Chlase2 reaches its maximal activity in 40% acetone, in 40-60% acetone the activity is reduced, overview)
Inhibitors (-): acetone (activates at lower concentration, Chlase2 reaches its maximal activity in 40% acetone, in 40-60% acetone the activity is reduced, overview)
Source tissue: cauline leaf; flower; flower bud; leaf; spatial and temporal expression patterns of AtCLH2 in wild type plants, overview; rosette leaf; stem
Variants: inhibition of expression of AtCLH2 by RNA interference, transfection using Agrobacterium tumefaciens strain LBA4404, AtCLH2 RNAi plants show decreased contents of chlorophyllide without a substantial change in the total amount of the extractable chlorophyll and consequently presented lower chlorophyllide to chlorophyll ratios in their leaves, phenotype, overview
Subunits: x * 35000, recombinant AtCLH2, SDS-PAGE
Molecular weight: 35000 Da (x * 35000, recombinant AtCLH2, SDS-PAGE)
pH optimum: 7 (assay at)
Temperature optimum: 40 °C (assay at)
pH stability: 6-9 (isozyme AtCLH2)
Cloning: gene chl2, expression anaylsis, recombinant expression in Escherichia coli strain BL21 (DE3)
Purification: recombinant isozyme AtCLH2 from Escherichia coli strain BL21 (DE3)
Names used: AtCLH2; Chlase2

Harpaz-Saad, S.; Azoulay, T.; Arazi, T.; Ben-Yaakov, E.; Mett, A.; Shiboleth, Y.M.; Hoertensteiner, S.; Gidoni, D.; Gal-On, A.; Goldschmidt, E.E.; Eyal, Y. Chlorophyllase is a rate-limiting enzyme in chlorophyll catabolism and is posttranslationally regulated (2007), Plant Cell, 19, 1007-1022.
Organisms: Citrus sinensis
Protein: CHLASE1 (Q9MV14) (gene clh)
Natural substrates and products: chlorophyll + H2O -> phytol + chlorophyllide (Chlase is a rate-limiting enzyme in chlorophyll catabolism and is posttranslationally regulated, it catalyzes the cleavage of the hydrophobic thylakoid-anchoring phytol chain of chlorophyll from the porphyrin ring, resulting in the product chlorophyllide, which retains the typical green color, chlorophyll catabolic pathway, overview)
Substrates and products: chlorophyll a + H2O -> phytol + chlorophyllide (chlorophyll a substrate from Petroselinum sativum leaves)
Localisation: chloroplast membrane
Source tissue: leaf
Variants: expression of full-length citrus Chlase results in limited chlorophyll breakdown in tobacco protoplasts and no visible leaf phenotype in whole plants, whereas expression of a Chlase version lacking the N-terminal 21 amino acids, i.e. ChlaseDELTAN, which corresponds to the mature protein, leads to extensive chlorophyll breakdown in both tobacco protoplasts and squash leaves, mutant ChlaseDELTAN-expressing squash leaves display a dramatic chlorotic phenotype in plants grown under low-intensity light, whereas under natural light a lesion-mimic phenotype occurrs, which follows the accumulation of chlorophyllide, a photodynamic chlorophyll breakdown product, phenotypes, overview
pH optimum: 7.4 (assay at)
Cloning: Chlase gene, DNA and amino acid sequence determination and anaylsis, expression of precursor full-length wild-type Chlase and of a mutant ChlaseDELTAN lacking the N-terminal 21 amino acids, which corresponds to the mature enzyme, in two heterologous plant systems: in Cucurbita pepo cv. Maยayan plants using a ZYMV-based viral vector infective clone system and inoculation of cotyledons, and transiently in Nicotiana tabacum cv. Samsun NN chloroplast membranes of protoplasts, expression of full-length and truncated enzyme versions as thioredoxin fusion proteins in Escherichia coli
Purification: recombinant enzymes in the membrane fraction from Nicotiana tabacum chloroplasts by ultracentrifugation
Names used: Chlase

Chen, L.O.; Lin, C.; Kelkar, S.M.; Chang, Y.; Shaw, J. Transgenic broccoli (Brassica oleracea var. italica) with antisense chlorophyllase (BoCLH1) delays postharvest yellowing (2008), Plant Sci., 174, 25-31.
Organisms: Brassica oleracea
Protein: Q8GTM2, Q8GTM3, Q8GTM4 (Q8GTM2: CLH1; var. italica, gene CLH3; Q8GTM3: CLH2; var. italica, gene CLH2; Q8GTM4: CLH1; var. italica, gene CLH1)
Natural substrates and products: chlorophyll + H2O -> phytol + chlorophyllide (chlorophyllase is the first enzyme in the degradation pathway of chlorophyll, resulting in postharvest yellowing in broccoli); chlorophyll + H2O -> phytol + chlorophyllide (chlorophyllase is the first enzyme in the degradation pathway of chlorophyll, resulting in postharvest yellowing in broccoli, CLH1 is expressed during the course of broccoli postharvest senescence)
Substrates and products: chlorophyll + H2O -> phytol + chlorophyllide
Source tissue: floret; leaf; CLH1 is expressed during the course of broccoli postharvest senescence
Variants: a chimeric construct with the antisense gene BoCLH1, driven by the CaMV 35S promoter and Nos-terminator and harboring the hygromycin resistance gene, is used for Agrobacterium tumefaciens-mediated transformation, effects of the antisense BoCLH1 gene on the postharvest senescence of broccoli, phenotype with slower postharvest yellowing during storage in the dark at 20°C, overview; no effects on yellowing by antisense construct of gene CHL2; no effects on yellowing by antisense constructs of gene CHL3
Cloning: expression of antisense construct of gene CLH3 in broccoli plants using Agrobacterium tumefaciens-mediated transformation; expression of antisense constructs of gene CLH1 in broccoli plants using Agrobacterium tumefaciens-mediated transformation; expression of antisense constructs of gene CLH2 in broccoli plants using Agrobacterium tumefaciens-mediated transformation
Names used: CLH1; CLH2; CLH3

Chen, R.; Liu, H.; Huang, Q.; Sun, G.; Huang, D. Changes of chlorophyll and anthocyanin content and related enzyme activities of flower stalk in Chinese kale under different light intensities (2008), Acta Hortic., 769, 103-111.
Organisms: Brassica oleracea
Protein: cultivar Italica Group Ryokutei
Substrates and products: chlorophyll + H2O -> phytol + chlorophyllide
Source tissue: floret
Names used: Chl-degrading enzyme

Arkus, K.A.; Jez, J.M. An integrated protein chemistry laboratory. Chlorophyll and chlorophyllase (2008), Biochem. Mol. Biol. Educ., 36, 125-128.
Organisms: Triticum aestivum
Substrates and products: chlorophyll + H2O -> phytol + chlorophyllide
Molecular weight: 33800 Da (calculated molecular weight)
Cloning: expressed in Escherichia coli BL21 (DE3) cells
Purification: Ni2+-NTA column chromatography
Names used: Chlase; chlorophyll-chlorophyllidohydrolase

Azoulay Shemer, T.; Harpaz-Saad, S.; Belausov, E.; Lovat, N.; Krokhin, O.; Spicer, V.; Standing, K.G.; Goldschmidt, E.E.; Eyal, Y. Citrus chlorophyllase dynamics at ethylene-induced fruit color-break: a study of chlorophyllase expression, posttranslational processing kinetics, and in situ intracellular localization (2008), Plant Physiol., 148, 108-118.
Organisms: Citrus limon
Substrates and products: chlorophyll + H2O -> phytol + chlorophyllide
Localisation: plastid
Source tissue: fruit; fruit peel
Molecular weight: 33000 Da (mature enzyme, SDS-PAGE); 35000 Da (precursor enzyme, SDS-PAGE)
Purification: protein-A agarose bead immunoprecipitation
Names used: Chlase

Gupta, S.; Kumar, N.; Gupta, S. Utility of chlorophyllase activity in mango (Mangifera indica L. Var. Dasheheri) peel for assessing state of ripening (2009), National Academy Science Letters, 32, 15-17.
Organisms: Mangifera indica
Protein: chlorophyllase enzyme activity in the peel of ripe fruit is about 2.8fold higher than in unripe fruit suggesting that it may play a role in degreening of fruit; Var. Dasheheri
Names used: chlorophyllase

Kaosamphan, A.; Yamauchi, N.; Srilaong, V.; Aiamla-Or, S.; Wongs-Aree, C.; Uthairatanakij, A. Involvement of chlorophyllase on chlorophyll degradation in stored broccoli florets and its control by UV treatment (2010), Acta Hortic., 875, 111-118.
Organisms: Brassica oleracea
Protein: Italica group
Natural substrates and products: chlorophyll + H2O -> phytol + chlorophyllide
Function: physiological function (type II chlorophyllase takes part in chlorophyll degradation in stored broccoli florets)
Expression: down-regulated (chlorophyllase type I is suppressed in UV-B treated broccoli on day 4)
Source tissue: floret
Names used: Chlase

Lee, G.C.; Chepyshko, H.; Chen, H.H.; Chu, C.C.; Chou, Y.F.; Akoh, C.C.; Shaw, J.F. Genes and biochemical characterization of three novel chlorophyllase isozymes from Brassica oleracea (2010), J. Agric. Food Chem., 58, 8651-8657.
Organisms: Brassica oleracea
Protein: Q8GTM2, Q8GTM3, Q8GTM4 (Q8GTM2: isoform CLH3; cultivar Green king; Q8GTM3: isoform CLH2; cultivar Green king; Q8GTM4: isoform CLH1; cultivar Green king)
Substrates and products: chlorophyll a + H2O -> ?; chlorophyll b + H2O -> ?; isoform CLH1 preferably hydrolyzes Mg-free chlorophyll; isoform CLH2 hydrolyzes both chlorophyll and Mg-free chlorophyll at a similar level; isoform CLH3 shows very low Chlase activity; pheophorbide a methyl ester + H2O -> ?
KM: 0.0764 mM for pheophorbide a methyl ester (wild type isoform CLH1, in 100 mM sodium phosphate, pH 7.4, at 40°C); 0.143 mM for pheophorbide a methyl ester (wild type isoform CLH2, in 100 mM sodium phosphate, pH 7.4, at 40°C); 0.308 mM for chlorophyll a (wild type isoform CLH2, in 100 mM sodium phosphate, pH 7.4, at 40°C); 0.311 mM for chlorophyll b (wild type isoform CLH2, in 100 mM sodium phosphate, pH 7.4, at 40°C); 0.466 mM for chlorophyll a (wild type isoform CLH1, in 100 mM sodium phosphate, pH 7.4, at 40°C); 0.652 mM for chlorophyll b (wild type isoform CLH1, in 100 mM sodium phosphate, pH 7.4, at 40°C)
kcat: 0.0024 s-1 for chlorophyll a (wild type isoform CLH2, in 100 mM sodium phosphate, pH 7.4, at 40°C); 0.0037 s-1 for chlorophyll b (wild type isoform CLH2, in 100 mM sodium phosphate, pH 7.4, at 40°C); 0.0039 s-1 for pheophorbide a methyl ester (wild type isoform CLH2, in 100 mM sodium phosphate, pH 7.4, at 40°C); 0.072 s-1 for chlorophyll a (wild type isoform CLH1, in 100 mM sodium phosphate, pH 7.4, at 40°C); 0.072 s-1 for chlorophyll b (wild type isoform CLH1, in 100 mM sodium phosphate, pH 7.4, at 40°C); 0.259 s-1 for pheophorbide a methyl ester (wild type isoform CLH1, in 100 mM sodium phosphate, pH 7.4, at 40°C)
kcat/KM: 0.0078 mM-1 s-1 for chlorophyll a (wild type isoform CLH2, in 100 mM sodium phosphate, pH 7.4, at 40°C); 0.0119 mM-1 s-1 for chlorophyll b (wild type isoform CLH2, in 100 mM sodium phosphate, pH 7.4, at 40°C); 0.0272 mM-1 s-1 for pheophorbide a methyl ester (wild type isoform CLH2, in 100 mM sodium phosphate, pH 7.4, at 40°C); 0.1105 mM-1 s-1 for chlorophyll b (wild type isoform CLH1, in 100 mM sodium phosphate, pH 7.4, at 40°C); 0.1551 mM-1 s-1 for chlorophyll a (wild type isoform CLH1, in 100 mM sodium phosphate, pH 7.4, at 40°C); 3.397 mM-1 s-1 for pheophorbide a methyl ester (wild type isoform CLH1, in 100 mM sodium phosphate, pH 7.4, at 40°C)
Specific activity: 0.074 µmol/min/mg (mutant enzyme H247A, in 100 mM sodium phosphate, pH 7.4, at 40°C); 0.149 µmol/min/mg (mutant enzyme H239A, in 100mM sodium phosphate, pH 7.4, at 40°C); 0.372 µmol/min/mg (mutant enzyme H66A, in 100 mM sodium phosphate, pH 7.4, at 40°C); 0.52 µmol/min/mg (mutant enzyme H226A, in 100mM sodium phosphate, pH 7.4, at 40°C); 7.43 µmol/min/mg (wild type isoform CLH2, in 100 mM sodium phosphate, pH 7.4, at 40°C)
Localisation: chloroplast (isoform CLH2); chloroplast (isoforms CLH1); plasma membrane (isoform CLH3)
Source tissue: floret
Variants: D170A (inactive); H226A (the mutation causes almost complete loss of Chlase activity); H239A (the mutation causes almost complete loss of Chlase activity); H247A (the mutation causes almost complete loss of Chlase activity); H66A (the mutation causes almost complete loss of Chlase activity); S141A (inactive)
Subunits: x * 23500, isoform CLH3, calculated from amino acid sequence; x * 34700, isoform CLH1, calculated from amino acid sequence; x * 35300, isoform CLH2, calculated from amino acid sequence; x * 66200, isoform CLH3 as MBP-fusion protein, SDS-PAGE; x * 77400, isoform CLH1 as MBP-fusion protein, SDS-PAGE; x * 78000, isoform CLH2 as MBP-fusion protein, SDS-PAGE
Molecular weight: 23500 Da (x * 23500, isoform CLH3, calculated from amino acid sequence); 34700 Da (x * 34700, isoform CLH1, calculated from amino acid sequence); 35300 Da (x * 35300, isoform CLH2, calculated from amino acid sequence); 66200 Da (x * 66200, isoform CLH3 as MBP-fusion protein, SDS-PAGE); 77400 Da (x * 77400, isoform CLH1 as MBP-fusion protein, SDS-PAGE); 78000 Da (x * 78000, isoform CLH2 as MBP-fusion protein, SDS-PAGE)
pH optimum: 7 (isoform CLH1); 8 (isoform CLH2)
Temperature optimum: 30 °C (isoform CLH1); 60 °C (isoform CLH2)
pH stability: 5-8 (isoform CLH1); 8-10 (isoform CLH2 shows about 80% of activity at pH 9.0 and is stable between pH 8.0 and 10.0)
Thermal stability: 60 °C (after incubation at 60°C for 10 min, isoform CLH1 loses about 50% of activity); 60 °C (after incubation at 60°C for 10 min, isoform CLH2 loses about 50% of activity)
Cloning: expressed in Escherichia coli Rosseta-Gami B (DE3) cells
Purification: amylose resin affinity column chromatography and DEAE Sepharose column chromatography
Names used: Chlase; chlorophyll chlorophyllidohydrolase; CLH1 (isoform); CLH2 (isoform); CLH3 (isoform)

Buechert, A.M.; Civello, P.M.; Martinez, G.A. Chlorophyllase versus pheophytinase as candidates for chlorophyll dephytilation during senescence of broccoli (2011), J. Plant Physiol., 168, 337-343.
Organisms: Brassica oleracea
Protein: Q8GTM3, Q8GTM4 (Q8GTM3: isoform CLH2; Q8GTM4: isoform CLH1)
Substrates and products: chlorophyll + H2O -> phytol + chlorophyllide
Expression: down-regulated (in the case of isoform CLH1, an important decrease in expression is observed after day 0, since an over 50fold drop is found from day 0 to day 3 of control florets after hormone-treatment (100ppm 6-benzylaminopurine)); up-regulated (expression pattern of isoform CLH2 shows an expression increase in senescent tissue and is higher in stem tissue than in inflorescences); up-regulated (isoform CLH1 shows a higher expression in presenescent tissue compared to senescent tissue and stem)
Source tissue: floret
Names used: CLH; CLH1 (isoform); CLH2 (isoform)

Azoulay-Shemer, T.; Harpaz-Saad, S.; Cohen-Peer, R.; Mett, A.; Spicer, V.; Lovat, N.; Krokhin, O.; Brand, A.; Gidoni, D.; Standing, K.G.; Goldschmidt, E.E.; Eyal, Y. Dual N- and C-terminal processing of citrus chlorophyllase precursor within the plastid membranes leads to the mature enzyme (2011), Plant Cell Physiol., 52, 70-83.
Organisms: Citrus limon
Protein: Chlase1 (B6DX58)
Substrates and products: chlorophyll + H2O -> phytol + chlorophyllide
Localisation: chloroplast; protoplast
Source tissue: fruit (unripe fruit peel)
Post-translational modification: the mature form is N-terminally processed after amino acids 21, 20 or 19
Subunits: x * 32000, recombinant enzyme, SDS-PAGE
Molecular weight: 32000 Da (x * 32000, recombinant enzyme, SDS-PAGE)
Cloning: expressed in Escherichia coli
Names used: Chlase

Sytykiewicz, H.; Sprawka, I.; Czerniewicz, P.; Sempruch, C.; Leszczy?ski, B.; Sikora, M. Biochemical characterisation of chlorophyllase from leaves of selected Prunus species--a comparative study (2013), Acta Biochim. Pol., 60, 457-465.
Organisms: Prunus cerasus, Prunus domestica, Prunus padus
Protein: sour cherry [Prunus cerasus]; European plum [Prunus domestica]; bird cherry [Prunus padus]
Natural substrates and products: chlorophyll a + H2O -> phytol + chlorophyllide a [Prunus domestica, Prunus padus, Prunus cerasus]; chlorophyll b + H2O -> phytol + chlorophyllide b [Prunus domestica, Prunus padus, Prunus cerasus]
Metals and ions: Mg2+ (subtle stimulation of enzymatic activity at 10 mM) [Prunus domestica, Prunus padus, Prunus cerasus]
Activators (+): 2-mercaptoethanol (subtle stimulation of enzymatic activity at 10 mM) [Prunus domestica, Prunus padus, Prunus cerasus]; dithiothreitol (subtle stimulation of enzymatic activity at 10 mM) [Prunus domestica, Prunus padus, Prunus cerasus]
Inhibitors (-): Ag+ (82% residual activity at 10 mM) [Prunus cerasus]; Ag+ (89% residual activity at 10 mM) [Prunus domestica]; Ag+ (85% residual activity at 10 mM) [Prunus padus]; Al3+ (52% residual activity at 10 mM) [Prunus cerasus]; Al3+ (56% residual activity at 10 mM) [Prunus domestica]; Al3+ (49% residual activity at 10 mM) [Prunus padus]; Bi3+ (52% residual activity at 10 mM) [Prunus cerasus]; Bi3+ (58% residual activity at 10 mM) [Prunus domestica]; Bi3+ (55% residual activity at 10 mM) [Prunus padus]; Co2+ (75% residual activity at 10 mM) [Prunus cerasus]; Co2+ (78% residual activity at 10 mM) [Prunus domestica]; Co2+ (72% residual activity at 10 mM) [Prunus padus]; Cu2+ (39% residual activity at 10 mM) [Prunus cerasus]; Cu2+ (42% residual activity at 10 mM) [Prunus domestica]; Cu2+ (34% residual activity at 10 mM) [Prunus padus]; diethyldicarbonate (83% residual activity at 10 mM) [Prunus cerasus]; diethyldicarbonate (70% residual activity at 10 mM) [Prunus domestica]; diethyldicarbonate (72% residual activity at 10 mM) [Prunus padus]; Fe2+ (31% residual activity at 10 mM) [Prunus cerasus]; Fe2+ (29% residual activity at 10 mM) [Prunus domestica]; Fe2+ (35% residual activity at 10 mM) [Prunus padus]; Fe3+ (73% residual activity at 10 mM) [Prunus cerasus]; Fe3+ (71% residual activity at 10 mM) [Prunus domestica]; Fe3+ (78% residual activity at 10 mM) [Prunus padus]; Hg2+ (22% residual activity at 10 mM) [Prunus cerasus]; Hg2+ (25% residual activity at 10 mM) [Prunus domestica]; Hg2+ (20% residual activity at 10 mM) [Prunus padus]; Mn2+ (72% residual activity at 10 mM) [Prunus cerasus]; Mn2+ (78% residual activity at 10 mM) [Prunus domestica]; Mn2+ (73% residual activity at 10 mM) [Prunus padus]; phenylmethylsulfonyl fluoride (69% residual activity at 10 mM) [Prunus cerasus]; phenylmethylsulfonyl fluoride (58% residual activity at 10 mM) [Prunus domestica]; phenylmethylsulfonyl fluoride (65% residual activity at 10 mM) [Prunus padus]; Zn2+ (51% residual activity at 10 mM) [Prunus cerasus]; Zn2+ (59% residual activity at 10 mM) [Prunus domestica]; Zn2+ (54% residual activity at 10 mM) [Prunus padus]
KM: 0.0028 mM for chlorophyll a (isoform Chlase F1, at pH 7.0 and 30°C) [Prunus padus]; 0.003 mM for chlorophyll b (isoform Chlase F1, at pH 7.0 and 30°C) [Prunus padus]; 0.0031 mM for chlorophyll a (isoform Chlase F2, at pH 7.0 and 30°C) [Prunus padus]; 0.0034 mM for chlorophyll a (isoform Chlase F1, at pH 7.0 and 30°C) [Prunus cerasus]; 0.0035 mM for chlorophyll a (isoform Chlase F1, at pH 7.0 and 30°C) [Prunus domestica]; 0.0035 mM for chlorophyll b (isoform Chlase F2, at pH 7.0 and 30°C) [Prunus padus]; 0.0037 mM for chlorophyll b (isoform Chlase F1, at pH 7.0 and 30°C) [Prunus cerasus]; 0.0038 mM for chlorophyll b (isoform Chlase F2, at pH 7.0 and 30°C) [Prunus cerasus]; 0.0039 mM for chlorophyll b (isoform Chlase F1, at pH 7.0 and 30°C) [Prunus domestica]; 0.0042 mM for chlorophyll a (isoform Chlase F2, at pH 7.0 and 30°C) [Prunus cerasus]; 0.0048 mM for chlorophyll a (isoform Chlase F2, at pH 7.0 and 30°C) [Prunus domestica]; 0.0061 mM for chlorophyll b (isoform Chlase F2, at pH 7.0 and 30°C) [Prunus domestica]
Specific activity: 0.15 µmol/min/mg (unpurified homogenate, at pH 7.0 and 30°C) [Prunus padus]; 0.51 µmol/min/mg (unpurified homogenate, at pH 7.0 and 30°C) [Prunus cerasus]; 0.68 µmol/min/mg (unpurified homogenate, at pH 7.0 and 30°C) [Prunus domestica]; 5.53 µmol/min/mg (after 3.73fold purification, isoform Chlase F1, at pH 7.0 and 30°C) [Prunus padus]; 7.42 µmol/min/mg (after 3.73fold purification, isoform Chlase F2, at pH 7.0 and 30°C) [Prunus padus]; 9.52 µmol/min/mg (after 18.67fold purification, isoform Chlase F2, at pH 7.0 and 30°C) [Prunus cerasus]; 14.75 µmol/min/mg (after 28.92fold purification, isoform Chlase F1, at pH 7.0 and 30°C) [Prunus cerasus]; 16.92 µmol/min/mg (after 24.88fold purification, isoform Chlase F2, at pH 7.0 and 30°C) [Prunus domestica]; 19.47 µmol/min/mg (after 28.63fold purification, isoform Chlase F1, at pH 7.0 and 30°C) [Prunus domestica]
Source tissue: leaf [Prunus domestica, Prunus padus, Prunus cerasus]
Subunits: x * 100000, isoform Chlase F1, SDS-PAGE [Prunus domestica, Prunus cerasus]; x * 35000, isoform Chlase F2, SDS-PAGE [Prunus domestica]; x * 40000, isoform Chlase F2, SDS-PAGE [Prunus padus]; x * 60000, isoform Chlase F2, SDS-PAGE [Prunus cerasus]; x * 90000, isoform Chlase F1, SDS-PAGE [Prunus padus]
Molecular weight: 35000 Da (x * 35000, isoform Chlase F2, SDS-PAGE) [Prunus domestica]; 40000 Da (x * 40000, isoform Chlase F2, SDS-PAGE) [Prunus padus]; 60000 Da (x * 60000, isoform Chlase F2, SDS-PAGE) [Prunus cerasus]; 90000 Da (x * 90000, isoform Chlase F1, SDS-PAGE) [Prunus padus]; 100000 Da (x * 100000, isoform Chlase F1, SDS-PAGE) [Prunus domestica, Prunus cerasus]
pH optimum: 7.6 [Prunus domestica]; 7.8 [Prunus padus]; 8 [Prunus cerasus]
Purification: ammonium sulfate precipitation and Sephadex G-200gel filtration [Prunus domestica, Prunus padus, Prunus cerasus]
Names used: CHlase F1 (isoform) [Prunus domestica, Prunus padus, Prunus cerasus]; Chlase F2 (isoform) [Prunus domestica, Prunus padus, Prunus cerasus]; chlorophyll chlorophyllido-hydrolase [Prunus domestica, Prunus padus, Prunus cerasus]